SASH3 (Homo sapiens): relations recorded in Comparative Toxicogenomics Database

SASH3 is affected by 5-aza-2'-deoxycytidine [PMID 19194470]; S-(1,2-dichlorovinyl)-L-cysteine [PMID 35811015]; Vincristine [PMID 23649840]; all-trans-retinoic acid [PMID 33167477]; benzo[a]pyrene [PMID 27901495]; cadmium atom [PMID 35301059]; calcitriol [PMID 26485663]; clothianidin [PMID 31626844]; diuron [PMID 35967413]; lipopolysaccharide [PMID 35811015]; nickel atom [PMID 25583101]; valproic acid [PMID 29154799].